Type: small molecule
Organism: Homo sapiens

Curated causal relations that act on it:
- SULT1E1 (Sulfotransferase 1E1) up-regulates the quantity of [this small molecule] by chemical modification.
  Evidence (PMID 7779757; in vitro): HEST-1 maximally sulfates β-estradiol and estrone at concentrations of 20 nM.
- 17beta-estradiol (small molecule) up-regulates the quantity of [this small molecule] as its precursor.
  Evidence (PMID 7779757; in vitro): HEST-1 maximally sulfates β-estradiol and estrone at concentrations of 20 nM.

Regulated entity: 17beta-estradiol 3-sulfate(1-)
Identifier: CHEBI:136582